FLG (Homo sapiens): relations recorded in Comparative Toxicogenomics Database
This database curates links between chemicals and genes. Its gene-to-gene pairs are inferred by rule, often only because both genes are linked to the same chemical, so the cited papers may not show a direct effect.

FLG catalyses a step that follows the step catalysed by ADIPOQ [PMID 19081562, 30245359]; AKR1C3 [PMID 16263811, 19010312, 20036328, 30245359]; ALPP [PMID 1495895, 30245359]; AR [PMID 22107839, 30245359]; BMP15 [PMID 22366471, 30245359]; BMP2 [PMID 23313114, 30245359]; CGA [PMID 19501113, 20378682, 21737371, 22451503, 30245359]; CGB3 [PMID 2544411, 7589908, 7655650, 8263139, 11559018, 12207160 and 10 more]; CGB5 [PMID 2544411, 7589908, 7655650, 8263139, 11559018, 12207160 and 10 more]; CGB8 [PMID 2544411, 7589908, 7655650, 8263139, 11559018, 12207160 and 10 more]; COMT [PMID 15288375, 30245359]; CYP11B2 [PMID 12783697, 30245359]; CYP17A1 [PMID 21427057, 30245359, 34536543]; CYP19A1 [PMID 9435150, 16024248, 16030167, 16054388, 16569475, 16949385 and 5 more]; CYP1A1 [PMID 30245359, 31374317]; CYP2C19 [PMID 9714305, 30245359]; ESR1 [PMID 16061840, 30245359]; ESRRA [PMID 20351196, 30245359]; FGF8 [PMID 30245359]; FGF9 [PMID 22798350, 30245359]; FSHB [PMID 7655650, 8263139, 17028438, 18535249, 19081562, 19501113 and 13 more]; GDF9 [PMID 22366471, 30245359]; HSD17B1 [PMID 16054388, 18855374, 30245359]; HSD17B12 [PMID 16166196, 17280614, 17641292, 30245359]; HSD17B2 [PMID 16054388, 30245359].
FLG catalyses a step that follows the step catalysed by HSD17B3 [PMID 17071532, 17158782, 30245359]; HSD17B4 [PMID 16054388, 30245359]; HSD17B7 [PMID 16054388, 30245359]; HSD3B1 [PMID 16054388, 30245359]; IGF1 [PMID 17656051, 19081562, 21239528, 21315524, 22798350, 23152920 and 2 more]; IGF2 [PMID 24055520, 30245359]; LHB [PMID 2667955, 6430271, 7589908, 8263139, 11466222, 19394185 and 4 more]; MTNR1B [PMID 20207350, 30245359]; NAMPT [PMID 23315983, 30245359]; PRL [PMID 956353, 2943108, 8977754, 9334596, 12650681, 30245359]; SULT1E1 [PMID 30245359]; TGFB1 [PMID 18635743, 30245359]; TNF [PMID 16030167, 30245359].
FLG catalyses a step that precedes the step catalysed by CYP2C19 [PMID 22186153, 24380925]; CYP2C9 [PMID 22186153, 23545481, 24380925]; CYP3A4 [PMID 22186153, 23545481, 24380925].
FLG changes the state of AMH [PMID 24380925, 29206197]; AR [PMID 28525834, 33049310]; CASP3 [PMID 24380925, 24706461, 28525834, 31745603]; CCK [PMID 24061166]; CETN3 [PMID 28525834, 31745603]; CGA [PMID 24380925, 29089286]; CRNDE [PMID 28525834, 31745603]; EP300 [PMID 20123618, 24380925]; ESR1 [PMID 11193391, 19063592, 20132880, 20209442, 23567241, 24380925 and 2 more]; ESR2 [PMID 11193391, 20132880, 23567241, 24380925, 28525834, 33049310]; ESRRG [PMID 23583298, 28525834]; FSHB [PMID 28525834, 30245359, 32122340]; FUS [PMID 28525834, 31745603]; GCG [PMID 838844, 24061166]; GH1 [PMID 838844, 1890151, 24061166]; HNRNPD [PMID 28525834, 31745603]; LDHA [PMID 24380925, 33159713]; LEP [PMID 24380925, 29223775]; MED1 [PMID 20123618, 24380925]; MMP2 [PMID 22321834, 24380925, 28382686, 28525834]; MMP9 [PMID 24380925, 30398665]; NCOA1 [PMID 24380925, 27551952]; NCOA2 [PMID 23583298, 28525834]; NCOR1 [PMID 20123618, 24380925]; NR1H2 [PMID 24380925, 27551952].
FLG changes the state of NR1H3 [PMID 24380925, 27551952]; NR1I2 [PMID 16054614, 24380925, 28525834, 33049310]; NR1I3 [PMID 24380925, 25938866]; PPARA [PMID 16326050, 20123618, 23843199, 24380925, 35019730]; PPARD [PMID 16326050, 24380925]; PPARG [PMID 16326050, 17400580, 23843199, 24155963, 24380925, 28525834 and 3 more]; PPARGC1A [PMID 20123618, 24380925]; PTK2 [PMID 12927354, 19720108, 23360888, 24380925, 24706461, 28571686]; RXRA [PMID 23843199, 24380925]; RXRB [PMID 23843199, 24380925]; RXRG [PMID 23843199, 24380925]; SHBG [PMID 24380925, 24945889, 25349334, 28525834, 30245359]; THRA [PMID 28525834, 33049310]; THRB [PMID 28525834, 33049310]; TP53 [PMID 21515331, 24380925]; TSHB [PMID 24380925, 29734584].
FLG controls production of Monobutylphthalate [PMID 24380925]; Urocanate [PMID 24061166]; Urocanic Acid [PMID 24061166]; methylparaben [PMID 28525834]; mono(2-ethyl-5-hydroxyhexyl) phthalate [PMID 24380925]; mono(2-ethyl-5-oxohexyl) phthalate [PMID 24380925]; mono(2-ethylhexyl) phthalate [PMID 24380925]; mono(5-carboxy-2-ethylpentyl) phthalate [PMID 24380925]; monobenzyl phthalate [PMID 24380925]; monoethyl phthalate [PMID 24380925]; propylparaben [PMID 28525834].
FLG has its expression controlled by AHR [PMID 21835898]; IL13; IL4; OSM; TGFB1 [PMID 30165855].
FLG has its state changed by CXCL8 [PMID 25435355, 28238931]; HSPA1A [PMID 25435355, 31730894].
FLG is affected by 17beta-estradiol [PMID 28701262, 30165855]; 2,3,7,8-tetrachlorodibenzodioxine [PMID 12151643, 21835898, 23152189, 24161567]; 9-cis-retinoic acid [PMID 15982314]; Arsenic [PMID 32525701]; U0126 [PMID 32076005]; aflatoxin B1 [PMID 27153756]; all-trans-4-oxoretinoic acid [PMID 15982314]; all-trans-retinoic acid [PMID 15982314, 25240866]; alpha-naphthoflavone [PMID 21835898]; antimonite [PMID 32076005]; arsenite(3-) [PMID 32076005]; avobenzone [PMID 31016361]; benzo[a]pyrene [PMID 25435355, 27901495]; beta-naphthoflavone [PMID 24161567]; bisphenol A [PMID 28701262]; cadmium atom [PMID 23369406, 35301059]; calcipotriol [PMID 7508215]; calcitriol [PMID 7508215]; cortisol [PMID 32076005]; dipotassium bis[mu-tartrato(4-)]diantimonate(2-) trihydrate [PMID 28713220]; doxorubicin [PMID 30031762]; folic acid [PMID 21867686, 25629700]; fulvestrant [PMID 28701262]; hydroquinone [PMID 25240866]; iron dichloride [PMID 35984750].
FLG is affected by isotretinoin [PMID 15982314]; lucanthone [PMID 21148553]; nickel sulfate [PMID 22714537]; quercitrin [PMID 25193878]; sodium arsenate [PMID 11485391, 12727804]; sodium arsenite [PMID 11485391, 12727804, 19524636, 28713220]; sodium dodecyl sulfate [PMID 25240866]; temozolomide [PMID 31758290].
FLG is in a complex with AHR.